EC 1.14.13.143: ent-isokaurene C2-hydroxylase (BRENDA)
Reaction: ent-isokaurene + O2 + NADPH + H+ = ent-2alpha-hydroxyisokaurene + H2O + NADP+
Class: Oxidoreductases > Acting on paired donors, with incorporation or reduction of molecular oxygen > With NADH or NADPH as one donor, and incorporation of one atom of oxygen into the other donor
Synonyms: CYP71Z6